PBP4 (SGD:S000002211)
GO-CAM causal activity model. Organism: Saccharomyces cerevisiae S288C.

Annotated activities:
- PBP4 has no recorded molecular function [no data found: GO_REF:0000015]
- PBP4 has no recorded biological process [no data found: GO_REF:0000015]
Other statements:
- PBP4 (located in cytoplasm) [high throughput direct assay: PMID 14562095]
- PBP4 (located in cytoplasmic stress granule) [direct assay: PMID 20368989]
- PBP4 (located in cytoplasmic stress granule) [high throughput direct assay: PMID 26777405]
- PBP4 (located in nucleus) [high throughput direct assay: PMID 14562095]